# 2-hydroxy-7-methoxy-5-methyl-1-naphthoate---CoA ligase
EC 6.2.1.43
Class: Ligases > Forming carbon-sulfur bonds > Acid-thiol ligases
Systematic name: 2-hydroxy-7-methoxy-5-methyl-1-naphthoate:CoA ligase
Also called: NcsB2

Reaction
* ATP + 2-hydroxy-7-methoxy-5-methyl-1-naphthoate + CoA = AMP + diphosphate + 2-hydroxy-7-methoxy-5-methyl-1-naphthoyl-CoA

Reactions in KEGG
* ATP + 2-Hydroxy-7-methoxy-5-methyl-1-naphthoate + CoA <=> AMP + Diphosphate + 2-Hydroxy-7-methoxy-5-methyl-1-naphthoyl-CoA (R10771)

Substrates
* ATP; 2-hydroxy-7-methoxy-5-methyl-1-naphthoate; CoA

Products
* AMP; diphosphate; 2-hydroxy-7-methoxy-5-methyl-1-naphthoyl-CoA

Pathways
* Biosynthesis of enediyne antibiotics (map01059)
* Metabolic pathways (map01100)
* Biosynthesis of secondary metabolites (map01110)

Comment
* The enzyme from the bacterium Streptomyces carzinostaticus is involved in the attachment of the 2-hydroxy-7-methoxy-5-methyl-1-naphthoate moiety of the antibiotic neocarzinostatin. In vitro the enzyme also catalyses the activation of other 1-naphthoic acid analogues, e.g. 2-hydroxy-5-methyl-1-naphthoate or 2,7-dihydroxy-5-methyl-1-naphthoate.

Orthologs
* 2-hydroxy-7-methoxy-5-methyl-1-naphthoate---CoA ligase (ncsB2, K20423)

History
* EC 6.2.1.43 created 2014

References
* Cooke HA et al. Characterization of NcsB2 as a promiscuous naphthoic acid/coenzyme A ligase integral to the biosynthesis of the enediyne antitumor antibiotic neocarzinostatin. J Am Chem Soc 129:7728-9 (2007) PMID:17539640
